ERKI/II (MAPK) can serve as a convergence site for multiple extracellular signals known to induce plasticity in mature neurons
ERKI/II Regulation by the Muscarinic Acetylcholine Receptors in Neurons. Kobi Rosenblum, et al. J Neurosci. 2000 Feb 1;20(3):977-985. PMC6774191, F6

ERKI/II (MAPK) can serve as a convergence site for multiple extracellular signals known to induce plasticity in mature neurons. The best documented activation of the MAPK cascade occurs via ligand binding to RTK. Mature neurons express high levels of different RTKs, demonstrated in this work by the insulin receptor (Fig.A). Activation of RTK recruits the Shc–Grb2–SOS1 complex, which in turn activates Ras. Ras induces MAPK activation via an evolutionarily conserved pathway, which includes Raf, MEK (MAPKK), and ERKI/II (MAPK) (all included here within MAPK cascade). ERKI/II is known to have both cytoplasmic (e.g., glycogene synthase kinase) and nuclear (e.g., Elk-1) targets and can translocate to the nucleus to modulate transcription in neurons. The block of LTP induction by the MEK inhibitor PD98059 (Fig.A) suggests that MAPK plays a role in the early phase of LTP, which is dependent on modulation of membranal or cytosolic proteins. Another documented pathway by which MAPK is activated in neurons is via glutamate receptors, represented here by the NMDA receptor, activation of which lead to increased levels of intracellular Ca2+ (Fig. ). Increased intracellular Ca2+ may modulate the MAPK cascade via activation of a Ca2+-dependent tyrosine kinase (PYK2) or calmodulin (CaM). The main pathway studied here is one mediated by mAChRs. Different mAChR subtypes can activate different signaling cascades, which depends on the dissociated α and βγ subunits. All four (M1–M4) mAChRs can induce MAPK activation when expressed in the COS-7 cell line (Fig. ). The signal transduction in neurons shows Src-dependence and PKC-independence, whereas both PI3K and Ca2+ can modulate mAChR-mediated MAPK activation (Fig. ). In neurons, the major pathway by which mAChRs induce MAPK activation is via βγ, using a Src- and PI3K-dependent mechanism. Cross-talk between the different signal transduction cascades may occur at multiple levels. The prolonged duration of MAPK activation suggests that convergence from different extracellular stimulus may take place in a time domain of minutes to hours.

Automatic matches of the figure's words to Homo sapiens gene names (unchecked): SRC, GRB2, SOS1
